New concept based on this study
Norepinephrine Has Dual Effects on Human Colonic Contractions Through Distinct Subtypes of Alpha 1 Adrenoceptors. Masaaki Kurahashi, et al. Cell Mol Gastroenterol Hepatol. 2020;10(3):658-671.e1. PMC7474159, F9

Schematic diagram of the new concept based on this study. ARs are expressed on PDGFRα+ cells. Neuronal or hormonal NE or Epi, via binding to and activating α1A ARs in PDGFRα+ cells, opens SK3 channels through increasing intracellular [Ca2+] by inositol triphosphate (IP3) and hyperpolarize (Hyperpol) them. Hyperpolarization of PDGFRα+ cells is propagated to SMC via gap junctions (GJ) and inhibits contractions of them. α1D ARs are expressed by SMC. Neuronal or hormonal NE or Epi, via binding to and activating α1D ARs on SMC, can make myosin light chain kinase (MLCK) activated and SMC contract through activation of calmodulin (CM) via increase of intracellular [Ca2+] by IP3 or can activate Rho kinase pathway and inactivate myosin light chain phosphatase (MLCP), which leads to contractions of SMC. ICC might not express α1 ARs. ANO1, anoctamin-1, Ca2+ -activated Cl– channels. Altogether, neuronal or hormonal NE or Epi can inhibit human colonic contractions via α1A AR-SK channel signaling pathway in PDGFRα+ cells and excite them via α1D AR on SMC.

Automatic matches of the figure's words to Homo sapiens gene names (unchecked): PDGFRA, ANO1, CAT
